Unknown MIE leading to renal failure and mortality
Homo sapiens pathway, WikiPathways WP5679
Classified as: kidney disease pathway

Molecular Adverse Outcome Pathway for AOP 186, "unknown MIE leading to renal failure and mortality". Key Event nodes and the relationships between them are from AOP-Wiki RDF 97191db (2026-08-01); the green pathway nodes are the molecular pathways mapped to each Key Event and approved in the molAOP Builder (snapshot 2026-08-13).

Interactions:
- KE1114: Unknown, MIE leads to KE1115: Increase, Reactive oxygen species
- KE1115: Increase, Reactive oxygen species -- [Oxidative stress response]
- KE1115: Increase, Reactive oxygen species -- [Molecular pathway for oxidative stress]
- KE1115: Increase, Reactive oxygen species leads to KE1392: Increase, Oxidative Stress
- KE1392: Increase, Oxidative Stress -- [Oxidative damage response]
- KE1392: Increase, Oxidative Stress -- [Oxidative stress response]
- KE1392: Increase, Oxidative Stress -- [Molecular pathway for oxidative stress]
- KE1392: Increase, Oxidative Stress leads to KE1097: Occurrence, renal proximal tubular necrosis
- KE1097: Occurrence, renal proximal tubular necrosis -- [Ferroptosis]
- KE1097: Occurrence, renal proximal tubular necrosis leads to KE1098: Increased, blood potassium concentration
- KE1098: Increased, blood potassium concentration leads to KE1106: Occurrence, cardiac arrhythmia
- KE1106: Occurrence, cardiac arrhythmia leads to KE351: Increased Mortality

Linked pathways: Molecular pathway for oxidative stress; Oxidative stress response; Ferroptosis; Oxidative damage response
Notes on components:
- [Molecular pathway for oxidative stress]: molAOP Builder mapping: high confidence, responsive connection; assessment relationship=None, basis=None, specificity=None, coverage=None; approved 2026-03-03T08:48:46.883531
- [Molecular pathway for oxidative stress]: molAOP Builder mapping: high confidence, other connection; assessment relationship=None, basis=None, specificity=None, coverage=None; approved 2026-03-03T08:48:52.213466
- [Oxidative stress response]: molAOP Builder mapping: high confidence, responsive connection; assessment relationship=None, basis=None, specificity=None, coverage=None; approved 2026-03-03T11:59:04.831564
- [Oxidative stress response]: molAOP Builder mapping: high confidence, responsive connection; assessment relationship=responsive, basis=known, specificity=includes, coverage=keysteps; approved 2026-07-29T16:51:24.933445
- [Ferroptosis]: molAOP Builder mapping: high confidence, causative connection; assessment relationship=causative, basis=likely, specificity=includes, coverage=keysteps; approved 2026-07-29T17:45:01.594063
- [Oxidative damage response]: molAOP Builder mapping: high confidence, responsive connection; assessment relationship=responsive, basis=known, specificity=includes, coverage=minor; approved 2026-07-29T16:47:55.081287
References:
- Martens M et al. (2022) Providing Adverse Outcome Pathways from the AOP-Wiki in a Semantic Web Format to Increase Usability and Accessibility of the Content Appl In Vitro Toxicol. PMID 35388368
- Martens M et al. (2018) Introducing WikiPathways as a Data-Source to Support Adverse Outcome Pathways for Regulatory Risk Assessment of Chemicals and Nanomaterials Front Genet. PMID 30622555